# CLDN12
Organism: Homo sapiens
Identifier: P56749
Protein name: Claudin-12

Regulation collected from pathway and interaction resources:
- CD81 (CD81 antigen) acts on CLDN12 [Cellinker; PMID 20375010]
- Binding partners, no direction known: STRN4 [HPRD, SPIKE; PMID 16169070]

Intercellular roles and location: adhesion, cell adhesion, cell surface, intracellular, plasma membrane, plasma membrane transmembrane, tight junction, transmembrane